Pathway figure: Production of Virus-Derived Ping-Pong-Dependent piRNA-like Small RNAs in the Mosquito Soma
Paper: Production of Virus-Derived Ping-Pong-Dependent piRNA-like Small RNAs in the Mosquito Soma. Elaine M. Morazzani, et al. PLoS Pathog. 2012 Jan;8(1):e1002470. PMC3252369, Figure 5

Caption: Following entry and uncoating, the genomic (+) strand RNA of an alphavirus serves both as mRNA and as a template for the synthesis of complementary (−) strand RNA. The viral (−) strands then serve as templates for the synthesis of new genomic-length (+) strand RNAs, as well as for shorter subgenomic (+) strand RNAs (26S mRNA) that encode the virus' structural genes. Alphaviruses are thought to synthesize (−) strand RNAs for a limited duration of time early in the infection, establishing an upper limit on the number of dsRNA RIs present in the cell. However, production of the (+) single-stranded genomic (49S) and subgenomic (26S) RNAs continues much longer, ultimately becoming the predominant virus-specific RNAs present in the cell. In this model antiviral siRNA and piRNA-like viral small RNA biogenesis pathways compete for a limited number of precursor dsRNA RIs in the infected cell. While recognition of dsRNA activates both pathways, secondary piRNA-like viral small RNAs are preferentially generated from viral mRNAs. Efficient processing of dsRNA RIs by Dcr-2 may restrict the amount of precursor substrate available to enter the piRNA-like viral small RNA biogenesis pathway. The B2 protein binds both siRNA duplexes and long dsRNAs preventing the protein components of antiviral pathways access to dsRNAs, but inhibition is not absolute. Elevated levels of viral replication may increase amplification of secondary piRNA-like viral small RNAs from 49S and 26S mRNA substrates.
